Subunit: SEPTIN5
Organism: Homo sapiens

Complexes listed under this subunit:
1. SEPTIN5 x2 [PDB; PDB:6wcu]